# NAPA
Organism: Homo sapiens
Identifier: P54920
Protein name: Alpha-soluble NSF attachment protein

Regulation collected from pathway and interaction resources:
1. AR (Androgen receptor) regulates transcription of NAPA [HTRIdb; PMID 20610535]
2. TP63 (Tumor protein 63) induces transcription of NAPA [HTRI, HTRIdb, DoRothEA confidence D; PMID 17521434]
3. hsa-miR-1290 targets the mRNA of NAPA [miRTarBase; PMID 32319530]
4. Binding partners, no direction known: BNIP1 [HINT, HPRD; PMID 30833792, 33961781, 35271311, 15272311]; GOSR1 [HINT, HPRD, SPIKE; PMID 30833792, 33961781, 35271311, 8636227, 9325254, 16189514]; GOSR2 [HINT, HPRD, SPIKE; PMID 30833792, 35271311, 9349823, 16189514]; NSF [BioGRID, HINT, HPRD, IntAct, SPIKE; PMID 9362506, 20562859, 30833792, 35271311, 7622514, 15322554]; RTN4 [HPRD, SPIKE; PMID 16189514]; SNAP23 [HINT, HPRD, IntAct, SPIKE; PMID 30833792, 33961781, 35271311, 16189514]; STX12 [HINT, HPRD; PMID 30833792, 33961781, 35271311, 9507000, 9817754]; STX4 [HINT, HPRD, InnateDB, IntAct, SPIKE; PMID 30833792, 33961781, 35271311, 16189514]; STX5 [BioGRID, HINT, HPRD, IntAct, SPIKE; PMID 9506515, 30833792, 33961781, 35271311, 16189514]; STX7 [BioGRID, HINT, HPRD, SPIKE; PMID 9417091, 30833792, 33961781, 35271311, 16189514]; STX8 [HINT, HPRD, SPIKE; PMID 10683148, 30833792, 33961781, 35271311, 16189514]; VAMP8 [BioGRID, HINT, HPRD; PMID 9614193, 33961781, 35271311]

Intercellular roles and location: intracellular, plasma membrane